PHLDB2
Organism: Homo sapiens
Identifier: Q86SQ0
Protein name: Pleckstrin homology-like domain family B member 2

Regulation collected from pathway and interaction resources:
1. FOXP3 (Forkhead box protein P3) regulates transcription of PHLDB2 [HTRIdb; PMID 20554955]
2. Binding partners, no direction known: USP7 [HINT, Lit-BM-17; PMID 26496610, 21988832]; YWHAG [HINT, HPRD; PMID 33961781, 35271311, 36931259, 15324660]

Intercellular roles and location: intracellular
NetPath pathways: Epidermal growth factor receptor (EGFR)